Relations of Homo sapiens DAPK1 in Comparative Toxicogenomics Database, through Pathway Commons
This database curates links between chemicals and genes. Its gene-to-gene pairs are inferred by rule, often only because both genes are linked to the same chemical, so the cited papers may not show a direct effect.

DAPK1 controls expression of CASP3 [PMID 37346933]; ETS1 [PMID 30177839]; GADD45A [PMID 30177839]; IKBKB [PMID 30177839]; MDM2 [PMID 30177839]; PARP1 [PMID 37346933]; TP53 [PMID 30177839].
DAPK1 has its expression controlled by LCN2 [PMID 24570342]; PPARA [PMID 19710929]; TGFB1 [PMID 30165855]; TNF [PMID 30096344].
DAPK1 has its state changed by ABCB1 [PMID 25728017, 28903495]; ALAD [PMID 16341691, 19515364, 20510440, 28903495, 30025905, 30081045]; ALDH2 [PMID 28212632, 28903495]; AQP7 [PMID 11972053, 30177839]; AQP9 [PMID 11972053, 19341753, 30177839]; AS3MT [PMID 28537708, 30177839]; BACH1 [PMID 28903495, 36096218]; CTSL [PMID 23968587, 30177839]; GCLM [PMID 25728017, 28903495]; GSTO1 [PMID 16930657, 30177839]; GSTT1 [PMID 25728017, 28903495]; HECTD4 [PMID 28212632, 28903495]; MIB1; MT2A [PMID 22005883, 28903495]; MYL2 [PMID 28212632, 28903495]; PNP [PMID 12928150, 19248796, 30177839]; SLC11A2 [PMID 25483413, 28903495]; SLC4A7 [PMID 17687451, 28903495]; SLCO1B1 [PMID 16479312, 30177839]; STIM1 [PMID 24953315, 28903495]; TRPC1 [PMID 24953315, 28903495]; VDR [PMID 19515364, 20692022, 23433214, 28903495].
DAPK1 is affected by (-)-epigallocatechin 3-gallate [PMID 12628509, 22079256]; 17beta-estradiol [PMID 16202921, 23373633, 30165855, 31614463, 32145629]; 2,2',4,4',5,5'-hexachlorobiphenyl [PMID 19022289]; 2,2',4,4'-Tetrabromodiphenyl ether [PMID 19022289, 19576244]; 4-(N-nitrosomethylamino)-1-(3-pyridyl)butan-1-one [PMID 15172992]; 4-hydroxynon-2-enal [PMID 12419474]; 5-aza-2'-deoxycytidine [PMID 15924153, 17133271, 17690560, 19037991, 19215824, 19577553]; 5-azacytidine [PMID 17557868]; 5-fluorouracil [PMID 30177839]; Arsenic [PMID 23872714, 32525701, 33736254]; Copper [PMID 30911355]; FR900359 [PMID 37730182]; Lactic Acid [PMID 30851411]; N(alpha)-methyl-L-tryptophan [PMID 31054353]; N-acetylsphingosine [PMID 17087515]; Nor-9-carboxy-delta9-THC [PMID 30521419]; Resveratrol [PMID 23800064]; Sanggenon C [PMID 37346933]; U0126 [PMID 19577553]; all-trans-retinoic acid [PMID 16249480, 20488242, 23724009]; aristolochic acid A [PMID 33212167]; arsenite(3-) [PMID 23974009, 30177839]; benzo[a]pyrene [PMID 20106945, 21632981, 27901495]; benzo[a]pyrene diol epoxide I [PMID 19150397]; bis(2-ethylhexyl) phthalate [PMID 31163220].
DAPK1 is affected by bisphenol A [PMID 25181051, 31601247, 33312107, 35598803, 37581432]; butanal [PMID 26079696]; cadmium dichloride [PMID 19426795, 23741332]; calcitriol [PMID 16002434, 21592394]; chelator [PMID 30911355]; chelidonine [PMID 25265580]; copper(II) oxide [PMID 22077320]; copper(II) sulfate [PMID 19549813]; coumarin [PMID 35688186]; crocidolite asbestos [PMID 18687144]; cyclosporin A [PMID 25562108]; dichloromethane [PMID 15172992]; disodium selenite [PMID 16705456, 18175754]; etoposide [PMID 30177839]; fulvestrant [PMID 31601247]; gallic acid [PMID 34408198]; glycidyl methacrylate [PMID 36641056]; gold molecular entity [PMID 30096344]; hexadecanoic acid [PMID 33736254]; hydralazine [PMID 15862127]; hydrogen peroxide [PMID 12419474, 20044591]; lead(0) [PMID 28903495]; metformin [PMID 29309887]; nickel atom [PMID 23195993]; nickel sulfate [PMID 22714537].
DAPK1 is affected by paclitaxel [PMID 29309887]; paracetamol [PMID 17093179]; paraquat [PMID 18836921]; pentanal [PMID 26079696]; phorbol 13-acetate 12-myristate [PMID 10910055]; picoxystrobin [PMID 33512557]; pirinixic acid [PMID 19710929]; potassium chromate [PMID 22079256]; pyrethrins [PMID 35321623]; quercetin [PMID 21632981]; rotenone [PMID 23186747, 33512557]; silver molecular entity [PMID 30096344]; sodium arsenite [PMID 10910055, 17683884, 19577553, 22714537, 24570342, 29361514]; sunitinib [PMID 31533062]; temozolomide [PMID 37346933]; tert-butyl hydroperoxide [PMID 12419474, 15336504]; testosterone [PMID 21592394]; trichostatin A [PMID 16865256]; valproic acid [PMID 20421339, 24383497, 24935251, 25979313]; vinyl carbamate [PMID 15172992]; vorinostat [PMID 27188386]; zoledronic acid [PMID 19036117].
DAPK1 is in a complex with TP53.